NDUFS3: pathway-derived functional interactions
Reactome functional interaction network. Organism: Homo sapiens.

NDUFS3 is acted on by [activation] COQ10A, COQ10B, DMAC1, DMAC2, LYRM2, NDUFAF8, PYURF.
NDUFS3 is functionally linked, without direction, to [same complex, shared input] ACAD9, CLPP, CLPX, COA1, ECSIT, MT-ND1, MT-ND2, MT-ND3, MT-ND4, MT-ND5, MT-ND6, NDUFA1, NDUFA10, NDUFA11, NDUFA12, NDUFA13, NDUFA2, NDUFA3, NDUFA5, NDUFA6, NDUFA7, NDUFA8, NDUFA9, NDUFAB1, NDUFAF1, NDUFAF2, NDUFAF3, NDUFAF4, NDUFAF5, NDUFAF6, NDUFAF7, NDUFB1, NDUFB10, NDUFB11, NDUFB2, NDUFB3, NDUFB4, NDUFB5, NDUFB6, NDUFB7, NDUFB8, NDUFB9, NDUFC1, NDUFC2, NDUFS1, NDUFS2, NDUFS4, NDUFS5, NDUFS6, NDUFS7, NDUFS8, NDUFV1, NDUFV2, NDUFV3, TIMMDC1, TMEM126B, TMEM186.